PEPR2
Organism: Arabidopsis thaliana
Protein name: Leucine-rich repeat receptor-like protein kinase PEPR2

Ligands in cell-cell communication lists:
CLE14 (CLAVATA3/ESR (CLE)-related protein 14): listed by PlantPhoneDB; from literature
PROPEP1 (Precursor of elicitor peptide 1): listed by PlantPhoneDB; from literature